LMBRD2
Organism: Homo sapiens
Identifier: Q68DH5
Protein name: G protein-coupled receptor-associated protein LMBRD2

Regulation collected from pathway and interaction resources:
1. AR (Androgen receptor) regulates transcription of LMBRD2 [HTRIdb; PMID 20610535]

Intercellular roles and location: cell surface, intracellular, plasma membrane, transmembrane